Relations of Homo sapiens ZMYM3 in PhosphoSitePlus, through Pathway Commons

ZMYM3 has its phosphorylation controlled by CDK1 [PMID 18234856, 18847512, 19276368, 19413330, 19664995, 19690332 and 12 more]; CDK2 [PMID 18234856, 18847512, 19276368, 19413330, 19664995, 19690332 and 12 more].